A KEGG ortholog group

The ortholog described above: ribosome-binding factor PSRP1
KEGG ortholog K28430
Symbol: PSRP1

Genes in model organisms
Arabidopsis thaliana (thale cress): AT5G24490
Oryza sativa japonica (Japanese rice): 4334840
